Investigation of bioactive compounds from Bacillus sp. against protein homologs CDC42 of Colletotrichum gloeosporioides causing anthracnose disease in cassava by using molecular docking and dynamics studies
Investigation of bioactive compounds from Bacillus sp. against protein homologs CDC42 of Colletotrichum gloeosporioides causing anthracnose disease in cassava by using molecular docking and dynamics studies. Narendra Kumar Papathoti, et al. Front Mol Biosci. 2022;9:1010603. PMC9537347, F7

Details of the overall mechanism representing CDC42 from C. gloeosporioides involved infection and inhibition of the signaling pathway using lead molecules.
